MNXR108537: S-adenosyl-L-methionine:6-hydroxymellein 6-O-methyltransferase

Reaction: S-adenosyl-L-homocysteine + H(+) + (R)-6-methoxymellein = S-adenosyl-L-methionine + 6-hydroxymellein
Mass and charge balanced.
Compounds:
- S-adenosyl-L-homocysteine (MNXM1102167; chebi:57856), C14H20N6O5S, charge 0, SMILES NC1=NC=NC2=C1N=CN2[C@@H]1O[C@H](CSCC[C@H]([NH3+])C(=O)[O-])[C@@H](O)[C@H]1O
- H(+) (MNXM1; mnx:PROTON), H, charge 1, SMILES [H+]
- (R)-6-methoxymellein (MNXM4417; chebi:2212), C11H12O4, charge 0, SMILES COC1=CC(O)=C2C(=O)O[C@H](C)CC2=C1
- S-adenosyl-L-methionine (MNXM1363767; chebi:59789), C15H23N6O5S, charge 1, SMILES C[S+](CC[C@H]([NH3+])C(=O)[O-])C[C@H]1O[C@@H](N2C=NC3=C2N=CN=C3N)[C@H](O)[C@@H]1O
- 6-hydroxymellein (MNXM3879; chebi:16368), C10H10O4, charge 0, SMILES C[C@@H]1CC2=CC(O)=CC(O)=C2C(=O)O1
EC numbers: 2.1.1.108 (6-hydroxymellein O-methyltransferase)

The same reaction in each source database:
- KEGG R03934 (S-adenosyl-L-methionine:6-hydroxymellein 6-O-methyltransferase): S-Adenosyl-L-methionine + 6-Hydroxymellein <=> S-Adenosyl-L-homocysteine + 6-Methoxymellein
- MetaCyc 6-HYDROXYMELLEIN-O-METHYLTRANSFERASE-RXN: S-adenosyl-L-methionine + 6-hydroxymellein => H+ + S-adenosyl-L-homocysteine + 6-methoxymellein
- Rhea 15201: 6-hydroxymellein + S-adenosyl-L-methionine = 6-methoxymellein + S-adenosyl-L-homocysteine + H(+)
- ModelSEED rxn02765 (S-Adenosyl-L-methionine:6-hydroxymellein 6-O-methyltransferase; 6-hydroxymellein O-methyltransferase; 6-hydroxymellein methyltransferase; R03934; S-adenosyl-L-methionine:6-hydroxymellein 6-O-methyltransferase): S-Adenosyl-L-methionine + 6-Hydroxymellein = S-Adenosyl-homocysteine + H+ + 6-Methoxymellein
